MNXR156346: Exchange reaction for 3,5-dihydrodiol-simvastatin-lactone form in bile

Reaction: 3',5'-dihydrodiol-simvastatin-lactone form [side 1] = 3',5'-dihydrodiol-simvastatin-lactone form [side 2]
Mass and charge balanced. Transport between compartments.

The same reaction in each source database:
- BiGG 35DSMVitr: 3',5'-dihydrodiol-simvastatin-lactone form [cytosol] = 3',5'-dihydrodiol-simvastatin-lactone form [endoplasmic reticulum]
- BiGG EX_35dsmv_e (Exchange reaction for 3,5-dihydrodiol-simvastatin-lactone form in bile): 3',5'-dihydrodiol-simvastatin-lactone form [model boundary] = 3',5'-dihydrodiol-simvastatin-lactone form [extracellular]
- VMH 35DSMVitr: 3,5-dihydrodiol-simvastatin-lactone form [endoplasmic reticulum] => 3,5-dihydrodiol-simvastatin-lactone form [cytosol]
